EC 2.3.1.32: lysine N-acetyltransferase (BRENDA)
Synonyms: acetyltransferase p300, acetyltransferase, lysine, ATase1, ATase2, Cbp, cyclic adenosine monophosphate response element-binding binding protein, Esa1, Gcn5, GCN5-A, GCN5-related N-acetyltransferase, GNAT, H4 lysine acetyltransferase, HAT, histone/protein lysine acetyltransferase, KAT, lysine acetyltransferase, NuA4, p/CAF, p300, p300 acetyltransferase, p300/CBP, PCAF, Rtt109 histone acetyltransferase, SePat
KEGG pathways: Lysine degradation

Protein in Homo sapiens: studied in [Ho 2008, Berndsen 2008, Ravindra 2009, Seo 2015]; NAT8B (Q9UHF3) [Ko 2009]
Natural substrates and products in Homo sapiens: acetyl-CoA + L-lysine -> CoA + N6-acetyl-L-lysine [Ho 2008]; acetyl-CoA + histone -> CoA + acetyl-histone [Berndsen 2008, Ravindra 2009]; acetyl-CoA + beta-site amyloid precursor protein-cleaving enzyme 1 -> CoA + acetylated beta-site amyloid precursor protein-cleaving enzyme 1 [Ko 2009]
Substrates and products in Homo sapiens: acetyl-CoA + beta-site amyloid precursor protein-cleaving enzyme 1 -> CoA + acetylated beta-site amyloid precursor protein-cleaving enzyme 1 (50 mM Tris-HCl, pH 8.0, 30°C) [Ko 2009]; acetyl-CoA + histone H3 N-terminal tail -> CoA + acetylated histone H3 N-terminal tail (50 mM Tris-HCl, pH 8.0, 30°C) [Ko 2009]
Activators (+) in Homo sapiens: the phosphorylation of the receptor-interacting protein 140 (RIP140) by extracellular-signal-related kinase 2 (Erk2) stimulates p300 acetyltransferase to acetylate the RIP140's lysine 158 and lysine 287 residues [Ho 2008]; membrane transporter (for acetyl-CoA and acetyltransferase from cytosol into lumen of the ER/ER Golgi intermediate compartment) [Ko 2009]
Inhibitors (-) in Homo sapiens: anacardic acid [Ho 2008]; anacardic acid (10 microM inhibit histidine-tagged recombinant p300 with purified human HeLa core histone as substrate by about 95%) [Ravindra 2009]; curcumin (25 microM inhibit histidine-tagged recombinant p300 with purified human HeLa core histone as substrate by about 75%) [Ravindra 2009]; garcinol (10 microM inhibit histidine-tagged recombinant p300 with purified human HeLa core histone as substrate by about 80%) [Ravindra 2009]; isogarcinol (10 microM inhibit histidine-tagged recombinant p300 with purified human HeLa core histone as substrate by about 70%) [Ravindra 2009]; LTK14 (20 microM inhibit histidine-tagged recombinant p300 with purified human HeLa core histone as substrate by about 70%) [Ravindra 2009]; no inhibition of p300 by 5-methoxy-2-methyl-1,4-naphthoquinone (RTK2, alkyl substitution of hydroxyl group), 5-ethoxy-2-methyl-1,4-naphthoquinone (RTK3, alkyl substitution of hydroxyl group), 5-isopropoxy-2-methyl-1,4-naphthoquinone (RTK4, alkyl substitution of hydroxyl group), and 5-[2-(dimethylamino)-ethoxy]-2-methyl-1,4-naphthoquinone (RTK10, N,N-dimethylamine substitution of hydroxyl group), less than 10% inhibition with 6-methyl-5,8-dioxo-5,8-dihydronaphthalen-1-yl acetate (RTK5, acetyl substitution of hydroxyl group), 6-methyl-5,8-dioxo-5,8-dihydronaphthalen-1-yl methanesulfonate (RTK6, sulfonyl substitution of hydroxyl group), 2-methyl-5-(2-piperidin-1-ylethoxy)-1,4-naphthoquinone (RTK7, piperidine substitution of hydroxyl group), 2-methyl-5-(2-morpholin-4-ylethoxy)-1,4-naphthoquinone (RTK8, morpholine substitution of hydroxyl group), and ethyl [(6-methyl-5,8-dioxo-5,8-dihydronaphthalen-1-yl)-oxy]acetate (RTK9, ester substitution of hydroxyl group) [Ravindra 2009]; Plumbagin (RTK1, naturally occurring hydroxynaphthoquinone, isolated from Plumbago rosea roots, inhibits histone acetylation, and induces apoptosis at higher concentrations, it inhibits p300/CBP-mediated acetylation of p53 lysine 373 non-competitively, 25 microM inhibit histidine-tagged recombinant p300 with purified human HeLa core histone as substrate by about 60% compared to control; RTK1, naturally occurring hydroxynaphthoquinone, isolated from Plumbago rosea roots, it does not inhibit PCAF acetylation of p53 lysine 320 in vivo in HEK-293 cells (pretreated with acetylation inducer doxorubicin), but 10, 25, and 50 microM inhibit FLAG-tagged recombinant PCAF in vitro (30°C) with purified human HeLa core histone as substrate) [Ravindra 2009]
Inhibitors (-) in Homo sapiens: siRNA (silencing of enzyme gene) [Ko 2009]
IC50 in Homo sapiens: 10, 25, 50 microM inhibit FLAG-tagged recombinant PCAF in vitro with an IC50 beyond 50 microM with purified human HeLa core histone as substrate [Ravindra 2009]; Hep-G2 hepatocarcinoma cells: with 5 microM plumbagin 50% reduction of histone H3 acetylation, with 25 microM 90% reduction, significant overall acetylation status of histones, prominent reduction in H3 and H4, immunofluorescence analysis (anti-acetylated histone H3 polyclonal antibodies) of HeLa cells (treated with deacetylase inhibitors to induce histone acetylation) confirm the inhibitory effect of plumbagin with 5 microM inhibitor, with 25 microM almost complete reduction in acetylation level [Ravindra 2009]; 0.002 mM for Plumbagin (recombinant minimal HAT domain of p300) [Ravindra 2009]; 0.02 mM for Plumbagin (recombinant full-length p300) [Ravindra 2009]
Function in Homo sapiens: physiological function (specific lysine 158 and lysine 287 acetylation of RIP140 (receptor-interacting protein 140) which is a co-regulator for many transcription factors, acetylation directly enhances the regulator's trans-repressive activity, role in fat accumulation) [Ho 2008]; physiological function (transcriptional regulation via histone complex acetylation, possibility of longer chain acyl-CoA transfers is proposed for histone acetyltransferases) [Berndsen 2008]; malfunction (dysfunction is associated with diseases like asthma, cardiovascular disorders, diabetes, and cancer) [Ravindra 2009]; metabolism (beta-site amyloid precursor protein-cleaving enzyme 1 (BACE1) is acetylated in seven lysine residues that face the lumen of the ER and ER Golgi intermediate compartment (ERGIC)) [Ko 2009]; physiological function (the acetyltransferases cyclic adenosine monophosphate response element-binding binding protein (CBP) and acetyltransferase p300 attenuate transcriptional activity of the mineralocorticoid receptor through its acetylation) [Seo 2015]
Expression in Homo sapiens: up-regulated (transfected cells increase acetyltransferase activity 2fold, and by the treatment with the lipid second messenger ceramide) [Ko 2009]; up-regulated (transfected cells increase acetyltransferase activity 3fold, and by the treatment with the lipid second messenger ceramide) [Ko 2009]
Localisation in Homo sapiens: endoplasmic reticulum membrane (catalytic site facing the lumen of the endoplasmic reticulum/endoplasmic reticulum Goli intermediate compartment (ER/ERGIC)) [Ko 2009]; Golgi membrane (catalytic site facing the lumen of the endoplasmic reticulum/endoplasmic reticulum Goli intermediate compartment (ER/ERGIC)) [Ko 2009]; nucleus [Seo 2015]
Source tissue in Homo sapiens: HEK-293 cell (p53 modulation assay) [Ravindra 2009]; HeLa cell [Ravindra 2009]; Hep-G2 cell (liver cancer cell line, histones are hyperacetylated in hepatocarcinomas) [Ravindra 2009]; H4 neuroglioma cell [Ko 2009]; SH-SY5Y cell (neuroblastoma) [Ko 2009]
Variants in Homo sapiens: Lysine 158 and 287 in the RIP140 (receptor-interacting protein 140) are targets for acetylation by p300 acetyltransferase as shown by site directed mutagenesis of these residues, lysine 158 and 287 replaced by glutamine (mimicking acetylation) turn the RIP140 repressive in the absence of p300, while the alanine replacements (preventing acetylation) prevents responsiveness to p300, the double mutants show stronger effects in the same directions, while lysine 111 and 311 seem not to be targets for the p300 acetyltransferase. Mitogen-activated protein kinase (MAPK) target mutants that mimic (T202E/T207E) or abolish (T202A/T207A) threonine phosphorylation of RIP140 enhance or reduce the stimulation of p300 acetyltransferase, respectively, extracellular-signal-related kinase 2 (Erk2) is identified as the responsible MAPK in this pathway [Ho 2008]; K1358A (site directed mutagenesis of lysine 1358 of the p300 acetyltransferase domain reveals that inhibitor binds via a hydrogen bond to this lysine residue in the wild-type, in the mutant no binding leads to total loss of acetyltransferase activity) [Ravindra 2009]; in human embryonic kidney 293 cells, overexpression of cyclic adenosine monophosphate response element-binding binding protein, CBP, or p300, but not p300/CBP-associated factor, increases mineralocorticoid receptor acetylation and decreases expression of mineralocorticoid receptor target genes [Seo 2015]
Molecular weight in Homo sapiens: 20000 Da (SDS-PAGE, rough estimation from figure) [Ko 2009]; 28000 Da (SDS-PAGE) [Ko 2009]
Cloning in Homo sapiens: transfection of COS-1 cells (African green monkey cell line) with plasmids of wild-type enzyme, deficient enzyme or single site mutants fused to reporter genes [Ho 2008]; recombinant p300 is expressed in baculovirus, and K1358A HAT mutant gene is expressed in Escherichia coli BL21 [Ravindra 2009]; recombinant PCAF expressed in baculovirus [Ravindra 2009]; PCR-amplification, stable transfection of CHO cells, with myc-tag, overexpressing enzyme [Ko 2009]; nuclear enzyme overexpression in HEK-293 cells [Seo 2015]
Purification in Homo sapiens: cells are washed with PBS, harvested in Tris-HCl, pH 7.4, containing 0.5% deoxycholic acid, 150 mM NaCl, 0.1% SDS, 4 mM EDTA, and 1% NP-40, with a protease inhibitor cocktail, 1 mM PMSF, 1 mM sodium fluoride, and 1 mM sodium orthovanadate, centrifugation, supernatant subjected to SDS-PAGE, or for immunoprecipitation lysed cells are collected with 50 mM Tris-HCl, pH 8.0, with 10% glycerol, 100 mM NaCl, 1 mM EDTA, and 0.1% NP-40 with proteinase inhibitor cocktail, 1 mM PMSF, 1 mM sodium fluoride, and 1 mM sodium orthovanadate, incubation with antibodies and G beads, washing, elution of proteins by boiling in 2X Laemmli loading buffer [Ho 2008]; described elsewhere [Ravindra 2009]; cells are lysed after centrifugation in 100 mM Tris-HCl buffer, pH 7.6, immunoprecipitation, affinity purification with ProFound c-Myc-Tag IP/Co-IP kit, subcellular fractionation of homogenized cells in 10 mM triethanolamine, 10 mM acetic acid, 250 mM sucrose, 1 mM EDTA, and 1 mM dithiothreitol, pH 7.4, centrifuged, membrane pellet resuspended in 5% Nycodenz and layered on top of a Nycodenz solution gradient in 10 mM HEPES, pH 7.4, fractions collected and further concentrated by ultracentrifugation [Ko 2009]
Application in Homo sapiens: medicine (pathogenesis of late-onset Alzheimer disease, post-translational regulation of beta-site amyloid precursor protein-cleaving enzyme 1 (BACE1) levels, a membrane protein that acts as the rate-limiting enzyme in the generation of Alzheimer disease amyloid beta-peptide, acetylation protect the protein from degradation) [Ko 2009]; pharmacology (cyclic adenosine monophosphate response element-binding binding protein and p300 are lysine acetyltransferases responsible for the regulation of mineralocorticoid receptor providing therapeutic targets for the treatment of hypertension) [Seo 2015]
Names used in Homo sapiens: lysine acetyltransferase [Ho 2008, Ravindra 2009, Ko 2009, Seo 2015]; p300 acetyltransferase [Ho 2008]; HAT [Berndsen 2008]; histone/protein lysine acetyltransferase [Berndsen 2008]; p/CAF (human histone target lysine H3K14, constitutively active) [Berndsen 2008]; KAT [Ravindra 2009]; p300/CBP (CREB-binding protein (KAT3A) is a homologue to p300 (KAT3B)) [Ravindra 2009]; PCAF [Ravindra 2009]; ATase1 [Ko 2009]; ATase2 [Ko 2009]; acetyltransferase p300 [Seo 2015]; Cbp [Seo 2015]; cyclic adenosine monophosphate response element-binding binding protein [Seo 2015]; p300 [Seo 2015]

Protein in Saccharomyces cerevisiae: studied in [Berndsen 2008, Mitchell 2011]; wild-type strain BY4741 and deletion derivatives [Ginsburg 2009]
Natural substrates and products in Saccharomyces cerevisiae: acetyl-CoA + histone -> CoA + acetyl-histone [Berndsen 2008, Ginsburg 2009]
Substrates and products in Saccharomyces cerevisiae: acetyl-CoA + histone peptide <=> CoA + acetylated histone peptide [Berndsen 2008]; septin protein + acetyl-CoA -> ? (TAP-tagged septin proteins are cleaved from the magnetic beads during the KAT assay. Multiple sites of acetylation on four of the five yeast mitotic septins, Cdc3, Cdc10, Cdc12 and Shs1 are discovered. In addition to acetylating itself, NuA4 is capable of acetylating Cdc3, Cdc12 and Shs1 in vitro, acetylation on Cdc10 is not detected) [Mitchell 2011]
Activators (+) in Saccharomyces cerevisiae: histone chaperone (Rtt109 associates with chaperone Vps75 (H3K9 and H3K23 acetylation in vivo) or Asf1 (H3K56 acetylation in vivo), stimulation of catalytic activity by chaperones, R55109 stimulates histone deposition by the chaperones, the complex of enzyme + chaperone alters substrate specificity, targets to specific loci, enhances acetyltransferase activity, restricts access of non-target proteins, and coordinates the multiple enzyme activities of the complex) [Berndsen 2008]; piccolo NuA4 complex (accessory proteins to support the function of Esa1, stimulating the catalytic activity of the enzyme) [Berndsen 2008]; SAGA complex (histone ubiquitin protease Ubp8 and histone acetyltransferase Gcn5 form a complex) [Berndsen 2008]; methylated histone (stimulates interaction of NuA4 complex with histone) [Ginsburg 2009]; NuA4 (cooperation with the NuA4 complex to enhance its functions but independent contribution to acetylation) [Ginsburg 2009]; SAGA (cooperation with the Gcn5 complex to enhance its functions but independent contribution to acetylation) [Ginsburg 2009]
KM in Saccharomyces cerevisiae: 0.0003 mM for acetyl-CoA (Rtt109) [Berndsen 2008]; 0.001 mM for acetyl-CoA (Esa1) [Berndsen 2008]; 0.001 mM for acetyl-CoA (Rtt109 in complex with chaperone Vps75) [Berndsen 2008]; 0.0025 mM for acetyl-CoA (Gcn5) [Berndsen 2008]; 0.0025 mM for acetyl-CoA (Esa1 in piccolo NuA4-complex with Yng2 and Epl1) [Berndsen 2008]; 0.04 mM for acetyl-CoA (p300) [Berndsen 2008]; 0.075 mM for histone (Rtt109 in complex with chaperone Vps75) [Berndsen 2008]; 0.083 mM for histone (Rtt109) [Berndsen 2008]; 0.16 mM for histone (p300) [Berndsen 2008]; 0.22 mM for histone (Esa1 in piccolo NuA4-complex with Yng2 and Epl1) [Berndsen 2008]; 0.49 mM for histone (Gcn5) [Berndsen 2008]; 1.4 mM for histone (Esa1) [Berndsen 2008]
kcat in Saccharomyces cerevisiae: 0.0017 s-1 for histone (Rtt109) [Berndsen 2008]; 0.0019 s-1 for histone (Esa1) [Berndsen 2008]; 0.13 s-1 for histone (Rtt109 in complex with chaperone Vps75) [Berndsen 2008]; 1.6 s-1 for histone (Esa1 in piccolo NuA4-complex) [Berndsen 2008]; 1.7 s-1 for histone (Gcn5) [Berndsen 2008]; 4.1 s-1 for histone peptide (p300) [Berndsen 2008]
Function in Saccharomyces cerevisiae: physiological function (transcriptional regulation via histone complex acetylation, possibility of longer chain acyl-CoA transfers is proposed for histone acetyltransferases) [Berndsen 2008]; physiological function (Esa1 mediates increased H4 acetylation and enhanced chromatin remodeling complex RSC occupancy and histone eviction in coding sequences and stimulates the rate of transcription elongation by polymerase II) [Ginsburg 2009]; malfunction (acetyltransferase-deficient NuA4 mutants have defects in septin collar formation resulting in the development of elongated buds through the Swe1-dependent morphogenesis checkpoint) [Mitchell 2011]
Variants in Saccharomyces cerevisiae: L254P (esa1 mutant (reduced histone H4 acetylation) at 36°C (restrictive temperature) is sensitive to 6-azauracil (inhibitor impeding elongation by lowering nucleotide pools) but shows little effect at 30°C (permissive temperature), gene length dependent defects in transcription) [Ginsburg 2009]; double mutant esa1/gcn5 at 36°C is very sensitive to 6-azauracil (inhibitor impeding elongation by lowering nucleotide pools) and shows littler but still strong effect at 30°C (permissive temperature), gene length dependent defects in transcription [Ginsburg 2009]; gcn5 deletion mutant (reduced H3 acetylation) at 36°C (restrictive temperature) is very sensitive to 6-azauracil (inhibitor impeding elongation by lowering nucleotide pools) but shows less effect at 30°C (permissive temperature), gene length dependent defects in transcription [Ginsburg 2009]
pH optimum in Saccharomyces cerevisiae: 8 (assay at) [Mitchell 2011]
Temperature optimum in Saccharomyces cerevisiae: 30 °C (assay at) [Mitchell 2011]
Names used in Saccharomyces cerevisiae: Esa1 (histone target lysine H4K5, K8, K12, Htz1K14, minimum complex formation is necessary to exhibit full catalytic activity and for nucleosome recognition) [Berndsen 2008]; Gcn5 (histone target lysine H3K9, 14, 36, constitutively active, can form a SAGA complex with histone ubiquitin protease Ubp8) [Berndsen 2008]; HAT [Berndsen 2008]; histone/protein lysine acetyltransferase [Berndsen 2008]; p300 (histone target lysine H2AK5, H2B, constitutively active, broad protein specificity) [Berndsen 2008]; Rtt109 histone acetyltransferase (histone target lysine H3K56, K9, K23, complex formation necessary to exhibit full catalytic activity) [Berndsen 2008]; Esa1 [Ginsburg 2009]; Gcn5 [Ginsburg 2009]; H4 lysine acetyltransferase [Ginsburg 2009]; KAT [Ginsburg 2009]; lysine acetyltransferase [Mitchell 2011]; NuA4 [Mitchell 2011]

Protein in Bos taurus: studied in [Paik 1964]
Natural substrates and products in Bos taurus: acetyl phosphate + L-lysine -> phosphate + N6-acetyl-L-lysine [Paik 1964]; acetyl phosphate + L-ornithine -> phosphate + N5-acetyl-L-ornithine (best substrate) [Paik 1964]
Metals and ions in Bos taurus: Ca2+ (slight stimulation) [Paik 1964]; Mg2+ (slight stimulation) [Paik 1964]; no activation by Zn2+, Mn2+, Co2+, Ni2+, Fe3+ or acetate [Paik 1964]
Inhibitors (-) in Bos taurus: no inhibition by cysteine, glutathione, ascorbic acid, Zn2+, Mn2+, Co2+, Ni2+, Fe3+ or acetate [Paik 1964]; phosphate (above 0.1 mM) [Paik 1964]
KM in Bos taurus: 1.32 mM for L-ornithine [Paik 1964]; 1.35 mM for acetyl phosphate (cosubstrate L-ornithine) [Paik 1964]; 4.24 mM for L-lysine [Paik 1964]; 12.4 mM for acetyl phosphate (cosubstrate L-lysine) [Paik 1964]
Specific activity in Bos taurus: 1.43 µmol/min/mg [Paik 1964]
Source tissue in Bos taurus: liver [Paik 1964]
pH optimum in Bos taurus: 8.6 (various buffer systems) [Paik 1964]
pH range in Bos taurus: 8.3-9.2 (about half-maximal activity at pH 8.3, about 70% of maximal activity at pH 9.2) [Paik 1964]
Temperature optimum in Bos taurus: 38 °C (assay at) [Paik 1964]
Storage in Bos taurus: 0°C, 5 h [Paik 1964]

Protein in Salmonella enterica: studied in [Thao 2011]
Substrates and products in Salmonella enterica: acetyl-CoA + L-Lys -> ? [Thao 2011]; Acs (AMP forming) + L-Lys -> ? [Thao 2011]
KM in Salmonella enterica: 0.01 mM for acetyl-CoA (K0.5, pH 7.0, 37°C) [Thao 2011]; 0.132 mM for Acs (AMP forming) (pH 7.0, 37°C) [Thao 2011]
kcat in Salmonella enterica: 4.3 s-1 for acetyl-CoA (K0.5, pH 7.0, 37°C) [Thao 2011]; 8 s-1 for Acs (AMP forming) (pH 7.0, 37°C) [Thao 2011]
kcat/KM in Salmonella enterica: 60 mM-1 s-1 for Acs (AMP forming) (pH 7.0, 37°C) [Thao 2011]
pH optimum in Salmonella enterica: 7.5 (assay at) [Thao 2011]
Temperature optimum in Salmonella enterica: 37 °C (assay at) [Thao 2011]
Cloning in Salmonella enterica: expressed as a His-tagged fusion protein [Thao 2011]
Names used in Salmonella enterica: GCN5-related N-acetyltransferase [Thao 2011]; GNAT [Thao 2011]; SePat [Thao 2011]

Protein in Mus musculus: studied in [Swank 2001]; Swiss albino mice, 2 months old [Ravindra 2009]
Natural substrates and products in Mus musculus: acetyl-CoA + histone -> CoA + acetyl-histone [Ravindra 2009]
Inhibitors (-) in Mus musculus: Plumbagin (RTK1, naturally occurring hydroxynaphthoquinone, isolated from Plumbago rosea roots) [Ravindra 2009]
IC50 in Mus musculus: significant decrease of histone acetylation in plumbagin treated mouse liver in vivo 6 h after intraperitoneal injection of 25 mg plumbagin/kg body mass [Ravindra 2009]
Function in Mus musculus: malfunction (dysfunction is associated with diseases like asthma, cardiovascular disorders, diabetes, and cancer) [Ravindra 2009]
Source tissue in Mus musculus: insular cortex (novel taste learning elicited biphasic (acute and long-tasting) activation of two distinct lysine acetyltransferase activities along with the EPK/MAPK cascade in insular cortex) [Swank 2001]; liver [Ravindra 2009]
Names used in Mus musculus: KAT [Ravindra 2009]; lysine acetyltransferase [Ravindra 2009]; p300/CBP (CREB-binding protein (KAT3A) is a homologue of p300 (KAT3B)) [Ravindra 2009]

Protein in Toxoplasma gondii: studied in [Naguleswaran 2010]
Function in Toxoplasma gondii: malfunction (a TgGCN5-A null mutant is deficient in responding to alkaline pH, a common stress used to induce bradyzoite differentiation in vitro. A genome-wide analysis of the Toxoplasma transcriptional response to alkaline pH stress shows that parasites deleted for TgGCN5-A fail to up-regulate 74% of the stress response genes that are induced 2fold or more in wild-type. TgGCN5-A knockout is also incapable of up-regulating key marker genes expressed during development of the latent cyst form, and is impaired in its ability to recover from alkaline stress) [Naguleswaran 2010]
Expression in Toxoplasma gondii: up-regulated (an enrichment of TgGCN5-A at the upstream regions of genes activated by alkaline pH exposure is detected) [Naguleswaran 2010]
Names used in Toxoplasma gondii: GCN5-A [Naguleswaran 2010]; lysine acetyltransferase [Naguleswaran 2010]

Function in Methanosarcina mazei: physiological function (the enzyme is involved in the biosynthesis of Nepsilon-acetyl-beta-lysine, that is accumulated in the cells to respond to an osmotic upshock) [Pfluger 2003]
Expression in Methanosarcina mazei: up-regulated (expression of the abl operon is strictly salt dependent. Expression of ablA and ablB at the standard NaCl concentration of 38.5 mM is not detectable, but it increases drastically with increasing salt concentrations in the growth medium. The level of transcription of the abl operon is identical in cells grown with 400 or 800 mM NaCl) [Pfluger 2003]

Function in Methanococcus maripaludis: malfunction (DELTAabl mutants of Methanococcus maripaludis no longer produced Nepsilon-acetyl-beta-lysine and are incapable of growth at high salt concentrations, indicating that the abl operon is essential for Nepsilon-acetyl-beta-lysine synthesis) [Pfluger 2003]; physiological function (the enzyme is involved in the biosynthesis of Nepsilon-acetyl-beta-lysine, that is accumulated in the cells to respond to an osmotic upshock) [Pfluger 2003]

References:
[Paik 1964] Paik, W.K.; Kim, S. Enzyme synthesis of epsilon-N-acetyl-L-lysine (1964), Arch. Biochem. Biophys., 108, 221-229.
[Swank 2001] Swank, M.W.; Sweatt, J.D. Increased histone acetyltransferase and lysine acetyltransferase activity and biphasic activation of the ERK/RSK cascade in insular cortex during novel taste learning (2001), J. Neurosci., 21, 3383-3391.
[Pfluger 2003] Pfluger, K.; Baumann, S.; Gottschalk, G.; Lin, W.; Santos, H.; Muller, V. Lysine-2,3-aminomutase and beta-lysine acetyltransferase genes of methanogenic archaea are salt induced and are essential for the biosynthesis of Nepsilon-acetyl-beta-lysine and growth at high salinity (2003), Appl. Environ. Microbiol., 69, 6047-6055.
[Ho 2008] Ho, P.C.; Gupta, P.; Tsui, Y.C.; Ha, S.G.; Huq, M.; Wei, L.N. Modulation of lysine acetylation-stimulated repressive activity by Erk2-mediated phosphorylation of RIP140 in adipocyte differentiation (2008), Cell. Signal., 20, 1911-1919.
[Berndsen 2008] Berndsen, C.E.; Denu, J.M. Catalysis and substrate selection by histone/protein lysine acetyltransferases (2008), Curr. Opin. Struct. Biol., 18, 682-689.
[Ravindra 2009] Ravindra, K.C.; Selvi, B.R.; Arif, M.; Reddy, B.A.; Thanuja, G.R.; Agrawal, S.; Pradhan, S.K.; Nagashayana, N.; Dasgupta, D.; Kundu, T.K. Inhibition of lysine acetyltransferase KAT3B/p300 activity by a naturally occurring hydroxynaphthoquinone, plumbagin (2009), J. Biol. Chem., 284, 24453-24464.
[Ko 2009] Ko, M.H.; Puglielli, L. Two endoplasmic reticulum (ER)/ER intermediate compartment-based lysine acetyltransferases post-translationally regulate BACE1 levels (2009), J. Biol. Chem., 284, 2482-2492.
[Ginsburg 2009] Ginsburg, D.S.; Govind, C.K.; Hinnebusch, A.G. NuA4 lysine acetyltransferase Esa1 is targeted to coding regions and stimulates transcription elongation with Gcn5 (2009), Mol. Cell. Biol., 29, 6473-6487.
[Thao 2011] Thao, S.; Escalante-Semerena, J.C. Biochemical and thermodynamic analyses of Salmonella enterica Pat, a multidomain, multimeric N-lysine acetyltransferase involved in carbon and energy metabolism (2011), mBio, 2, e00216-11.
[Mitchell 2011] Mitchell, L.; Lau, A.; Lambert, J.; Zhou, H.; Fong, Y.; Couture, J.; Figeys, D.; Baetz, K. Regulation of septin dynamics by the saccharomyces cerevisiae lysine acetyltransferase NuA4 (2011), PLoS ONE, 6, e25336.
[Naguleswaran 2010] Naguleswaran, A.; Elias, E.; McClintick, J.; Edenberg, H.; Sullivan Jr., W. Toxoplasma gondii lysine acetyltransferase GCN5-a functions in the cellular response to alkaline stress and expression of cyst genes (2010), PLoS Pathog., 6, e1001232.
[Seo 2015] Seo, M.; Song, M.; Seok, Y.M.; Kang, S.H.; Lee, H.A.; Sohn, U.D.; Kim, I.K. Lysine acetyltransferases cyclic adenosine monophosphate response element-binding binding protein and acetyltransferase p300 attenuate transcriptional activity of the mineralocorticoid receptor through its acetylation (2015), Clin. Exp. Pharmacol. Physiol., 42, 559-566.